MNXR120175: reaction in the MetaNetX namespace

Reaction: (9E)-dodecenoyl-CoA (MNXM147641) + 2 a reduced b-type cytochrome (MNXM726611) + O2 (MNXM735438) = (8E,10E)-dodeca-8,10-dienoyl-CoA (MNXM148567) + 2 an oxidized b-type cytochrome (MNXM726594) + 2 H2O (WATER)
Not balanced or not checked.
Compounds:
- (9E)-dodecenoyl-CoA (MNXM147641; metacycM:CPD-17795), C33H52N7O17P3S, charge -4, SMILES CC/C=C/CCCCCCCC(=O)SCCNC(=O)CCNC(=O)[C@H](O)C(C)(C)COP(=O)([O-])OP(=O)([O-])OC[C@H]1O[C@@H](N2C=NC3=C2N=CN=C3N)[C@H](O)[C@@H]1OP(=O)([O-])[O-]
- a reduced b-type cytochrome (MNXM726611; metacycM:Cytochromes-B-Reduced), C34H30FeN4O4*, charge -2, SMILES [*][Fe-2]123N4C5=CC6=[N+]1C(=CC1=C(C=C)C(C)=C(C=C7C(C)=C(CCC(=O)[O-])C(=[N+]72)C=C4C(CCC(=O)[O-])=C5C)N13)C(C)=C6C=C
- O2 (MNXM735438; chebi:15379), O2, charge 0, SMILES O=O
- (8E,10E)-dodeca-8,10-dienoyl-CoA (MNXM148567; metacycM:CPD-17796), C33H50N7O17P3S, charge -4, SMILES C/C=C/C=C/CCCCCCC(=O)SCCNC(=O)CCNC(=O)[C@H](O)C(C)(C)COP(=O)([O-])OP(=O)([O-])OC[C@H]1O[C@@H](N2C=NC3=C2N=CN=C3N)[C@H](O)[C@@H]1OP(=O)([O-])[O-]
- an oxidized b-type cytochrome (MNXM726594; metacycM:Cytochromes-B-Oxidized), C34H30FeN4O4*, charge -1, SMILES [*][Fe-]123N4C5=CC6=[N+]1C(=CC1=C(C=C)C(C)=C(C=C7C(C)=C(CCC(=O)[O-])C(=[N+]72)C=C4C(CCC(=O)[O-])=C5C)N13)C(C)=C6C=C
- H2O (WATER; mnx:WATER), H2O, charge 0, SMILES [H]O[H]
EC numbers: 1.14.19

The same reaction in each source database:
- MetaCyc RXN-16542: (9E)-dodecenoyl-CoA + 2 a ferrocytochrome b5 + dioxygen + 2 H+ => (8E,10E)-dodeca-8,10-dienoyl-CoA + 2 a ferricytochrome b5 + 2 H2O
